Regulon: NifA regulon
Species: Magnetospirillum magneticum AMB-1
Database: RegPrecise 3
Biological process: Nitrogen fixation
Regulator family: Fis
Regulator locus tag: amb3464
Regulog: NifA - Rhodospirillales
Regulator type: Transcription factor
Regulation mode: activator
Size: 28 genes in 6 operons
Method: comparative genomics reconstruction; positions are relative to the first gene's start codon

Regulated operons:
Operon nifB-nifZ-nifT-sir2
  Sites: TGTCGCGTCCCCGACC at -135 (score 4.9); TGTCGGGGATGCGACA at -115 (score 5.5)
  nifB (amb1583): Nitrogenase FeMo-cofactor synthesis FeS core scaffold and assembly protein NifB
  nifZ (amb1582): Nitrogen fixation protein NifZ
  nifT (amb1581): Nitrogen fixation protein nifT
  sir2 (amb1580): Conserved hypothetical protein
Operon draT-draG-PF03960
  Sites: TGTGCGGAATCCGACA at -139 (score 5); TGTTGCAACCCCAACA at -109 (score 4.6)
  draT (amb1575): NAD(+)--dinitrogen-reductase ADP-D-ribosyltransferase (EC 2.4.2.37)
  draG (amb1576): ADP-ribosylglycohydrolase (EC 3.2.-.-)
  PF03960 (amb1577): Nitrogenase-associated protein
Operon nifH-nifD-nifK
  Sites: TGTTGGGGTTGCAACA at -223 (score 4.6); TGTCGGATTCCGCACA at -193 (score 5)
  nifH (amb1574): Nitrogenase (molybdenum-iron) reductase and maturation protein NifH
  nifD (amb1573): Nitrogenase (molybdenum-iron) alpha chain (EC 1.18.6.1)
  nifK (amb1572): Nitrogenase (molybdenum-iron) beta chain (EC 1.18.6.1)
Operon nifE-nifN-nifX-PF03270-fdxB-nifQ
  Site: TGTCGCATGTCCGACA at -118 (score 5.4)
  nifE (amb1569): Nitrogenase FeMo-cofactor scaffold and assembly protein NifE
  nifN (amb1568): Nitrogenase FeMo-cofactor scaffold and assembly protein NifN
  nifX (amb1567): Nitrogenase FeMo-cofactor carrier protein NifX
  PF03270 (amb1566): Conserved hypothetical protein, probably related to nitrogen fixation protein
  fdxB (amb1565): Nitrogenase specific ferredoxin III protein FdxB
  nifQ (amb1564): Nitrogenase FeMo-cofactor synthesis molybdenum delivery protein NifQ
Operon rnfX-rseC-rnfA-rnfB-rnfC-rnfD-rnfG-rnfE-rnfH
  Site: TGTCGTACTTGCGACA at -324 (score 5)
  rnfX (amb2611): Periplasmic protein, probably involved in maturation of Rnf complex
  rseC (amb2612): Sigma factor RpoE regulatory protein RseC
  rnfA (amb2613): Electron transport complex protein RnfA
  rnfB (amb2614): Electron transport complex protein RnfB
  rnfC (amb2615): Electron transport complex protein RnfC
  rnfD (amb2616): Electron transport complex protein RnfD
  rnfG (amb2617): Electron transport complex protein RnfG
  rnfE (amb2618): Electron transport complex protein RnfE
  rnfH (amb2619): Electron transport complex protein RnfH
Operon iscN-nifV-nifW
  Sites: TGTCGCAAAGTCGACA at -127 (score 4.9); TGTCGGATTCCCCTCC at -110 (score 4)
  iscN (amb1563): Fe-S cofactor nitrogenase synthesis protein IscN
  nifV (amb1562): Homocitrate synthase (EC 2.3.3.14)
  nifW (amb1561): Nitrogenase-stabilizing/protective protein nifW
